Quantitative Proteomic Analysis for High- and Low-Aflatoxin-Yield Aspergillus flavus Strains Isolated From Natural Environments
Quantitative Proteomic Analysis for High- and Low-Aflatoxin-Yield Aspergillus flavus Strains Isolated From Natural Environments. Tao Li, et al. Front Microbiol. 2021;12:741875. PMC8491651, F4

Carbohydrate metabolic pathway annotation for quantified proteins. Glycolysis, the citric acid cycle, aflatoxin biosynthesis, and the pentose phosphate pathway are represented with purple, blue, yellow, and brown lines, respectively. All quantified proteins are marked in black [no significant change (0.67<FC<1.50)], red [up-regulated (FC ≥ 1.50)], or green [down-regulated (FC ≤ 0.67)] according to the fold change between high- and low-yield A. flavus strains.
